Cyanides
Mus musculus, Comparative Toxicogenomics Database, MeSH D003486

Interactions in context:
- [CYP2E1 protein results in increased metabolism of methacrylonitrile] which results in increased abundance of Cyanides (PMID 15893539)

Effects on cell and tissue processes:
- Cyanides results in increased negative regulation of cytochrome-c oxidase activity, in Brain, Mitochondria (PMID 21751223)
- [Sodium Nitrite affects the susceptibility to thiotaurine] inhibits the reaction [Cyanides results in increased negative regulation of cytochrome-c oxidase activity], in Brain, Mitochondria (PMID 21751223)
- Sodium Nitrite promotes the reaction [Thiosulfates inhibits the reaction [Cyanides results in increased negative regulation of cytochrome-c oxidase activity]], in Brain, Mitochondria (PMID 21751223)
- Thiosulfates inhibits the reaction [Cyanides results in increased negative regulation of cytochrome-c oxidase activity], in Brain, Mitochondria (PMID 21751223)
